superpathway of betalain biosynthesis

Organisms with evidence: Amanita muscaria, Celosia cristata, Cleretum bellidiforme, Mirabilis jalapa, Oxybasis rubra, Papaver somniferum, Portulaca grandiflora
Source: MetaCyc
The source copy stores no step order; order and directions below are inferred from shared metabolites.

Identifier: PWY-5405
Pathway class: Betalaine Alkaloid Biosynthesis
Sub-pathways: betacyanin biosynthesis (via dopamine); betaxanthin biosynthesis; betaxanthin biosynthesis (via dopamine); betaxanthin biosynthesis (via dopaxanthin); amaranthin biosynthesis; betacyanin biosynthesis; betalamic acid biosynthesis
Expected taxonomic range: Ranunculales; eudicotyledons; Fungi
Expected taxonomic range: Caryophyllales; Fungi
Key reactions: 4,5-DOPA-dioxygenase; 4,5-DOPA-dioxygenase
References: PMID 16212790, 14730069, 7929401, 12242361, 15968512, 15805475, 16277424, 16669781, 16247652, 10198080, 12620337, 11855654, 10504573

Summary:
General Background

Betalains are water-soluble, chromo-alkaloid pigments that replace the anthocyanins in most families of the Caryophyllales order [PMID 16212790]. The two subclasses of betalains, i.e. betacyanins and betaxanthins dominate that order and provide violet and yellow hues to flowers, fruits and vegetative tissues, respectively [PMID 12620337, 16669781].

The red to violet betacyanins are the result of the condensation of betalamic acid ( betalamic acid biosynthesis) and cyclo-DOPA to form the aglycon betanidin from which the big majority of natural betacyanins derive (compare betacyanin biosynthesis (via dopamine)). The violet color of betacyanins is based on the observed shift to the corresponding absorbance maximum (λmax 534-554 nm) of the aromatic structure after that condensation [Christinet04a]. In general, the majority of betacyanins are derived from cyclo-DOPA ( betacyanin biosynthesis). However, there are few exceptions that have demonstrated the alternative route of betacyanins derived from the catecholamine dopamine such as 2-descarboxybetanidin and derivatives thereof [PMID 10198080].

Amaranthin belongs to and is the eponym for a major subgroup of betacyanins (see betacyanin biosynthesis) that have mostly been identified in the amaranth family. Only betacyanins contain a glucose moiety that may be further furnished with other molecules such as malonylate and hydroxycinnamic acids.

Betaxanthins represent another subclass of betalains. These pigments are biosynthesized by the condensation of betalamic acid ( betalamic acid biosynthesis) and amino acids/amines forming a Schiff-base that causes the yellow to orange colors (λmax 470-486 nm) [Christinet04a].

Those pigments have also been identified in a restricted number of basidiomycetes such as in the genera Amanita and Hygrocybe. No betacyanin pigments have been found in those fungi but the biosynthesis of several betaxanthin compounds along with other derivatives of betalamic acid such as muscaflavin and muscapurpurin has been confirmed [Mueller97]. However, their physiological role in fungi remains completely unknown [PMID 12620337].

About This Pathway

The central intermediate for both betacyanin ( betacyanin biosynthesis) and betaxanthin biosynthesis ( betaxanthin biosynthesis (via dopaxanthin), betaxanthin biosynthesis (via dopamine), betaxanthin biosynthesis) is betalamic acid which derives from 3,4-dihydroxy-L-phenylalanine (DOPA). The key-enzyme, i.e. the extradiol ring-opening DOPA-4,5-dioxygenase (DODA) catalyzes the formation of 4,5-seco-DOPA in plants which is, in a consecutive reaction, spontaneously converted to the chromophore betalamic acid [PMID 14730069]. The decisive step in both subclasses to form the corresponding betacyanin- and betaxanthin compounds is a non-enzymatic condensation of betalamic acid with either cyclo-DOPA and derivatives or amino acids/amines, respectively [PMID 10198080].

Betacyanin

DOPA may be synthesized through two different pathways from L-tyrosine involving either a bifunctional tyrosinase [Steiner99] or a tyrosine hydroxylase that requires pteridin cofactors for its activity, the latter representing a new enzyme reported for this reaction [Yamamoto01].

The observed diversity of betacyanin structures is due to the frequently observed acylation and glucosylation of the aglycone betanidin. The glucosylation of betanidin takes place in a regiospecific way resulting in either the production of betanin (via betanidin 5-O-glucosyltransferase) [PMID 10504573] or e.g. gomphrenin I (via betanidin 6-O-glucosyltransferase) [PMID 11855654]. One crucial intermediate in this biosynthesis is cyclo-DOPA that is also a precursor for the further furnishing of betalains. The glucosylated cyclo-DOPA is further metabolized by a rather specific UDP-glucuronic acid: cyclo-DOPA 5-glucoside glucuronosyltransferase that adds glucuronic acid to the structure thus forming amaranthin [PMID 16247652].

Betaxanthin

It has been demonstrated that the conjugation of a broad variety of amino acids (see betaxanthin biosynthesis (via dopaxanthin)) and amino acid derivatives (e.g. 3-methoxytyramine) with betalamic acid results in the corresponding betaxanthins [Trezzini91]. The first enzymatic step in the pathway is the decarboxylation of aromatic amino acids such as tyrosine or DOPA to form the corresponding amines tyramine and dopamine, respectively [PMID 7929401, 12242361].

Tyrosinases have also been described as capable to use certain betaxanthins [PMID 16277424] as substrates for further metabolization. From those results, an alternative pathway has been proposed for the formation of betanidin which involves a tyrosinase activity that converts dopaxanthin into dopaxanthinquinone. Dopaxanthinquinone is than spontaneously cyclisized into betanidin [PMID 15805475]. A similar approach has been undertaken to delineate alternative metabolism for the formation of 2-descarboxy-betanidin (compare betacyanin biosynthesis (via dopamine)) by acting of those tyrosinases on the amine-derived intermediates such as dopamine-betaxanthin to produce the corresponding quinone [PMID 15968512].

Reactions in order:
1. L-tyrosine + a 5,6,7,8-tetrahydropteridine + oxygen => L-dopa + a 4a-hydroxytetrahydropteridine (EC 1.14.16.2; TYROSINE-3-MONOOXYGENASE-RXN)
   enzyme: tyrosine 3-monooxygenase, gene not recorded (protein tyrosine hydroxylase subunit); cofactors: Fe2+; activated by Fe2+, a tetrahydrobiopterin (allosteric); inhibited by Co2+ (competitive), α-methyl-tyrosine (competitive), a catecholamine (competitive), Ni2+ (competitive), Zn2+ (competitive)
   enzyme: tyrosine 3-monooxygenase, gene not recorded; activated by Fe2+, Mn2+; inhibited by tropolone, Cu2+, Zn2+
   enzyme: tyrosine 3-monooxygenase [Homo sapiens], encoded by TH
2. 2 L-tyrosine + oxygen => 2 L-dopa (RXN-5861)
   enzyme: L-tyrosine monooxygenase, gene not recorded (protein tyrosinase); inhibited by phenylthiourea, oxygen, diethyldithiocarbamate
   enzyme: L-tyrosine monooxygenase [Streptomyces lincolnensis], encoded by lmbB2 (Q54355)
   enzyme: L-tyrosinase monooxygenase (soluble), gene not recorded; activated by sodium dodecyl sulfate
   enzyme: L-tyrosine monooxygenase, gene not recorded (protein subunit 1 tyrosinase + subunit 2 tyrosinase); cofactors: Cu2+; inhibited by 2-mercaptobenzothiazole, tropolone
   enzyme: L-tyrosinase monooxygenase (membrane-bound), gene not recorded; activated by sodium dodecyl sulfate
   enzyme: L-tyrosine monooxygenase [Homo sapiens], encoded by TYR (P14679); cofactors: Cu2+
3. L-dopa + oxygen => H+ + 4,5-seco-dopa (EC 1.13.11.29; RXN-8460)
   enzyme: 4,5-DOPA dioxygenase extradiol [Escherichia coli], encoded by ygiD (b3039); located in cytosol
   enzyme: 4,5-DOPA dioxygenase extradiol [Beta vulgaris], encoded by DODA (Q70FG7)
   enzyme: 4,5-DOPA-dioxygenase [Portulaca grandiflora], encoded by DODA (Q7XA48)
   follows step 1
4. 4,5-seco-dopa => H+ + betalamate + H2O (RXN-8461; spontaneous)
5. L-tyrosine + betalamate => H+ + portulacaxanthin II + H2O (RXN-8487; spontaneous)
6. portulacaxanthin II + oxygen + L-ascorbate => dopaxanthin + H2O + L-dehydro-ascorbate (EC 1.14.17.-; RXN-8488)
   enzyme: portulacaxanthin II,L-ascorbate:oxygen oxidoreductase, gene not recorded (protein subunit 1 tyrosinase + subunit 2 tyrosinase)
7. L-dopa + betalamate => H+ + dopaxanthin + H2O (RXN-8491; spontaneous)
   follows step 4, 1, 2
8. 2 dopaxanthin + oxygen => 2 dopaxanthin quinone + 2 H2O (EC 1.10.3.-; RXN-8489)
   enzyme: dopaxanthin oxidase, gene not recorded (protein subunit 1 tyrosinase + subunit 2 tyrosinase)
   follows step 6
9. dopaxanthin quinone + H+ => betanidin (RXN-8490; spontaneous)
10. 2 L-dopa + oxygen => 2 dopaquinone + 2 H2O (EC 1.10.3.-; RXN-13061)
   enzyme: L-DOPA oxidase (membrane-bound), gene not recorded (protein tyrosinase); activated by sodium dodecyl sulfate
   enzyme: L-DOPA oxidase (soluble), gene not recorded (protein tyrosinase); activated by sodium dodecyl sulfate
   enzyme: L-dopa oxidase [Homo sapiens], encoded by TYR (P14679); cofactors: Cu2+
   enzyme: L-DOPA oxidase, gene not recorded (protein tyrosinase)
   enzyme: L-DOPA oxidase, gene not recorded (protein subunit 1 tyrosinase + subunit 2 tyrosinase); cofactors: Cu2+; inhibited by tropolone, 2-mercaptobenzothiazole
   follows step 1, 2
11. dopaquinone => H+ + leucodopachrome (RXN-8483; spontaneous)
12. H+ + leucodopachrome + betalamate => betanidin + H2O (RXN-8478; spontaneous)
   follows step 4
13. UDP-α-D-glucose + betanidin => H+ + betanin + UDP (EC 2.4.1.-; RXN-8479)
   enzyme: betanidin 5-O-glucosyltransferase [Cleretum bellidiforme], encoded by 5-GT (Q9SMG6); inhibited by 4,4'-diisothiocyanostilbene-2,2'-disulfonate, quercetin (competitive), p-chloromercuriphenylsulfonate, Cu2+
   follows step 9
14. UDP-α-D-glucose + betanidin => H+ + gomphrenin I + UDP (EC 2.4.1.-; RXN-8480)
   enzyme: betanidin 6-O-glucosyltransferase, gene not recorded; inhibited by quercetin (competitive), 4,4'-diisothiocyanostilbene-2,2'-disulfonate, diethylpyrocarbonate, p-chloromercuriphenylsulfonate, Cu2+
   enzyme: betanidin 6-O-glucosyltransferase [Cleretum bellidiforme], encoded by 6-GT
   follows step 12, 9
15. UDP-α-D-glucose + leucodopachrome => H+ + cyclo-dopa 5-O-glucoside + UDP (EC 2.4.1.-; RXN-8481)
   enzyme: UDPG:cyclo-DOPA 5-O-glucosyltransferase, gene not recorded
   enzyme: UDPG:cyclo-DOPA 5-O-glucosyltransferase [Mirabilis jalapa], encoded by cDOPA5GT
   enzyme: UDPG:cyclo-DOPA 5-O-glucosyltransferase [Celosia cristata], encoded by cDOPA5GT
   follows step 11
16. UDP-α-D-glucuronate + cyclo-dopa 5-O-glucoside => cyclo-dopa glucuronosyl glucoside + UDP + H+ (EC 2.4.1.-; RXN-8484)
   enzyme: UDP-glucuronic acid: cyclo-DOPA 5-glucoside glucuronosyltransferase, gene not recorded
17. 2 H+ + cyclo-dopa glucuronosyl glucoside + betalamate => amaranthin + H2O (RXN-8485; spontaneous)
   follows step 4
18. amaranthin + 1-O-(4-coumaroyl)-β-D-glucose => celosianin I + D-glucopyranose (EC 2.3.1.-; RXN-8492)
   enzyme: 1-O-hydroxycinnamoyl-β-glucose:amaranthin O-hydroxycinnamoyl transferase, gene not recorded
19. amaranthin + 1-O-feruloyl-β-D-glucose => celosianin II + D-glucopyranose (EC 2.3.1.-; RXN-8493)
   enzyme: 1-O-hydroxycinnamoyl-β-glucose: amaranthin O-hydroxycinnamoyl transferase, gene not recorded (protein 1-O-hydroxycinnamoyl-β-glucose:amaranthin O-hydroxycinnamoyl transferase)
   follows step 17
20. H+ + cyclo-dopa 5-O-glucoside + betalamate => betanin + H2O (RXN-8482; spontaneous)
   follows step 4, 15
21. H+ + L-dopa => dopamine + CO2 (EC 4.1.1.28; RXN66-221)
   enzyme: dopa decarboxylase, gene not recorded; cofactors: pyridoxal 5'-phosphate
   enzyme: dopa decarboxylase, gene not recorded
   enzyme: dopa decarboxylase [Homo sapiens], encoded by DDC (P20711); cofactors: pyridoxal 5'-phosphate
   enzyme: dopa decarboxylase [Papaver somniferum], encoded by TYDC1, TYDC2
   enzyme: dopa decarboxylase [Enterococcus faecalis EnGen0310 = MMH594], encoded by tyrDC (EFMMH594_12992)
   follows step 1, 2
22. 2 dopamine + oxygen => 2 dopamine quinone + 2 H2O (EC 1.10.3.-; RXN-8623)
   enzyme: dopamine oxidase, gene not recorded (protein subunit 1 tyrosinase + subunit 2 tyrosinase)
23. dopamine quinone + a reduced unknown electron carrier => 2-descarboxy-cyclo-dopa + an oxidized unknown electron carrier + H+ (RXN-8624; spontaneous)
24. 2-descarboxy-cyclo-dopa + betalamate + H+ + an oxidized unknown electron carrier => 2-descarboxy-betanidin + H2O + a reduced unknown electron carrier (RXN-8625; spontaneous)
   follows step 4
25. dopamine + betalamate => H+ + miraxanthin V + H2O (RXN-8486; spontaneous)
   follows step 4, 21
26. S-adenosyl-L-methionine + dopamine => H+ + S-adenosyl-L-homocysteine + 3-methoxytyramine (EC 2.1.1.6; RXN6666-7)
   enzyme: catechol O-methyltransferase [Homo sapiens], encoded by COMT (P21964); activated by Mg2+; inhibited by Ca2+, 3-methoxytyramine, entacapone (competitive), nordihydroguaiaretate (competitive), tolcapone (competitive), tropolone (competitive), nitecapone (competitive), S-adenosyl-L-homocysteine (competitive); located in membrane
   follows step 21
27. 3-methoxytyramine + betalamate => H+ + betaxanthin + H2O (RXN-8567; spontaneous)
   follows step 4

Genes (13): TH, lmbB2, TYR, ygiD, DODA, 5-GT, 6-GT, cDOPA5GT, DDC, TYDC1, TYDC2, tyrDC, COMT
